8-hydroxygeraniol dehydrogenase
Rhea reaction RHEA:32659

Enzyme classification: EC 1.1.1.324, 8-hydroxygeraniol dehydrogenase
Equation: (6E)-8-hydroxygeraniol + 2 NADP(+) = (6E)-8-oxogeranial + 2 NADPH + 2 H(+)
Left side:
- (6E)-8-hydroxygeraniol: CHEBI:64235; formula C10H18O2, charge 0; SMILES C/C(=C\CC/C(C)=C/CO)CO
- 2 x NADP(+) [NADP(3−)]: CHEBI:58349; formula C21H25N7O17P3, charge -3; SMILES NC(=O)c1ccc[n+]([C@@H]2O[C@H](COP(=O)([O-])OP(=O)([O-])OC[C@H]3O[C@@H](n4cnc5c(N)ncnc54)[C@H](OP(=O)([O-])[O-])[C@@H]3O)[C@@H](O)[C@H]2O)c1
Right side:
- (6E)-8-oxogeranial: CHEBI:64239; formula C10H14O2, charge 0; SMILES C/C(C=O)=C\CC/C(C)=C/C=O
- 2 x NADPH [NADPH(4−)]: CHEBI:57783; formula C21H26N7O17P3, charge -4; SMILES NC(=O)C1=CN([C@@H]2O[C@H](COP(=O)([O-])OP(=O)([O-])OC[C@H]3O[C@@H](n4cnc5c(N)ncnc54)[C@H](OP(=O)([O-])[O-])[C@@H]3O)[C@@H](O)[C@H]2O)C=CC1
- 2 x H(+) [hydron]: CHEBI:15378; formula H, charge 1; SMILES [H+]
Reaction SMILES (left to right): C/C(=C\CC/C(C)=C/CO)CO.NC(=O)C1=CC=C[N+]([C@@H]2O[C@H](COP(=O)([O-])OP(=O)([O-])OC[C@H]3O[C@@H](N4C=NC5=C4N=CN=C5N)[C@H](OP(=O)([O-])[O-])[C@@H]3O)[C@@H](O)[C@H]2O)=C1.NC(=O)C1=CC=C[N+]([C@@H]2O[C@H](COP(=O)([O-])OP(=O)([O-])OC[C@H]3O[C@@H](N4C=NC5=C4N=CN=C5N)[C@H](OP(=O)([O-])[O-])[C@@H]3O)[C@@H](O)[C@H]2O)=C1>>C/C(C=O)=C\CC/C(C)=C/C=O.NC(=O)C1=CN([C@@H]2O[C@H](COP(=O)([O-])OP(=O)([O-])OC[C@H]3O[C@@H](N4C=NC5=C4N=CN=C5N)[C@H](OP(=O)([O-])[O-])[C@@H]3O)[C@@H](O)[C@H]2O)C=CC1.NC(=O)C1=CN([C@@H]2O[C@H](COP(=O)([O-])OP(=O)([O-])OC[C@H]3O[C@@H](N4C=NC5=C4N=CN=C5N)[C@H](OP(=O)([O-])[O-])[C@@H]3O)[C@@H](O)[C@H]2O)C=CC1.[H+].[H+]
Status: approved, chemically balanced.
Gene Ontology function: GO:0102311 8-hydroxygeraniol dehydrogenase activity
Cross-references: MetaCyc RXN-12961; KEGG R08499
Comment: Published in: "Characterization and cloning of 10-hydroxygeraniol oxidoreductase." Teoh K.H., Gorman E.B., McKnight T.D. (In) Proceedings of Plant Biology '2000: The annual meeting of the American Society of Plant Physiologists, pp.abstract#272:0-0, San Diego (2000). Multi-steps reaction: (RHEA:32603 + RHEA:32615) OR (RHEA:32607 + RHEA:32611).

Enzymes curated in Swiss-Prot (1 proteins, 1 organisms):
- Catharanthus roseus (Madagascar periwinkle) (Vinca rosea): 10HGO, 8-hydroxygeraniol dehydrogenase (Q6V4H0; experimental)

Literature: PMID:1864846, PMID:7726550
